mbpb (ZFIN:ZDB-GENE-030429-21)
Organism: Danio rerio
Type: Gene Ontology causal activity model

Other statements:
- mbpb (located in myelin sheath) [PMID 24040667]
- mbpb (located in plasma membrane) [PMID 24040667]